A KEGG ortholog group

Reactions catalysed:
  NAD+ + Histone N6-acetyl-L-lysine + H2O <=> Nicotinamide + Histone-L-lysine + O-Acetyl-ADP-ribose + H+ (R10633)
  NAD+ + Protein N6-acetyl-L-lysine + H2O <=> Nicotinamide + Protein lysine + O-Acetyl-ADP-ribose + H+ (R10634)

Pathways:
  Nicotinate and nicotinamide metabolism (map00760)
  Metabolic pathways (map01100)

Functional classification:
  KEGG Orthology (KO) > Brite Hierarchies > Protein families: genetic information processing > Chromosome and associated proteins
  Enzymes > 2. Transferases > 2.3  Acyltransferases > 2.3.1  Transferring groups other than aminoacyl groups > 2.3.1.286  protein acetyllysine N-acetyltransferase
  Chromosome and associated proteins > Eukaryotic type > Histone modification proteins > HDACs (histone deacetylases) > SIRTs (sirtuins, class III HDACs)

The ortholog described above: NAD-dependent protein deacetylase sirtuin 7
KEGG ortholog K11417
Symbol: SIRT7, SIR2L7
EC: 2.3.1.286

Genes in model organisms:
  Homo sapiens (human): SIRT7
  Mus musculus (house mouse): Sirt7
  Drosophila melanogaster (fruit fly): Sirt7
  Rattus norvegicus (rat): Sirt7
  Danio rerio (zebrafish): sirt7

Cross-references:
  GO: 0034979

References:
  Ford E et al. Mammalian Sir2 homolog SIRT7 is an activator of RNA polymerase I transcription. Genes Dev 20:1075-80 (2006) PMID:16618798
